curacin intermediate-[CurL pks] (cpd48575) in ModelSEED biochemistry

formula C36H57N4O10PR2S2, charge 0; SMILES *[NH2+][C@@H](COP(=O)([O-])OCC(C)(C)[C@@H](O)C(=O)NCCC(=O)NCCSC(=O)CC(CC/C(C)=C/C=C/CC/C=C\[C@@H]1CSC([C@@H]2C[C@@H]2C)=N1)OC)C(*)=O

MetaCyc Acyl-CurL

Formed in:
- NADPH + S-Adenosyl-L-methionine + H+ + Malonyl-CoA + curacin intermediate-[CurK pks] + a holo acp domain within [CurL pks] <=> NADP + CoA + CO2 + S-Adenosyl-homocysteine + curacin intermediate-[CurL pks] + a holo acp domain within [CurK pks] (rxn57808)
Consumed in:
- NADPH + 2 H+ + Malonyl-CoA + curacin intermediate-[CurL pks] + a holo acp domain within [CurM pks] <=> NADP + CoA + CO2 + curacin intermediate-[CurM pks] + a holo acp domain within [CurL pks] (rxn58090)